GRASP-GRP1 complex

Organism: Homo sapiens

Subunits
General receptor for phosphoinositides 1-associated scaffold protein (GRASP, UniProt Q7Z6J2). Plays a role in intracellular trafficking and contributes to the macromolecular organization of group 1 metabotropic glutamate receptors (mGluRs) at synapses.
Cytohesin-3 (CYTH3, UniProt O43739). Promotes guanine-nucleotide exchange on ARF1. Promotes the activation of ARF through replacement of GDP with GTP